Cep70: innate immunity interactions
Curated in InnateDB. Organism: Mus musculus.

- Tal1 interacts with Cep70 (physical association; Cep70 dna). chromatin immunoprecipitation assay, hematopoietic progenitor cell, hematopoietic cell line, PMID 19346495